2,4-bis(4'-fluorophenethylamino)-6-(3'-(N,N-dimethylamino)propylamino)-1,3,5-triazine
Rattus norvegicus, Comparative Toxicogenomics Database, MeSH C569668

2,4-bis(4'-fluorophenethylamino)-6-(3'-(N,N-dimethylamino)propylamino)-1,3,5-triazine results in decreased activity of protein:
- Trpv1 (PMID 21950613)

Interactions in context:
- 2,4-bis(4'-fluorophenethylamino)-6-(3'-(N,N-dimethylamino)propylamino)-1,3,5-triazine inhibits the reaction [Capsaicin results in increased activity of TRPV1 protein] (PMID 21950613)
